Pathway: malonyl-CoA biosynthesis
Organism: Acholeplasma laidlawii (strain PG-8A)

Class: Lipid metabolism

Sub-pathway: malonyl-CoA from acetyl-CoA
Step 1 of 1: Acetyl-coenzyme A carboxylase carboxyl transferase subunit beta, gene accD (ACL_0459), UniProt A9NFE8, EC 2.1.3.15
  N(6)-carboxybiotinyl-L-lysyl-[protein] + acetyl-CoA = N(6)-biotinyl-L-lysyl-[protein] + malonyl-CoA [RHEA:54728]
  Cofactors: Zn(2+)
  Location: Cytoplasm
  Function: Component of the acetyl coenzyme A carboxylase (ACC) complex. Biotin carboxylase (BC) catalyzes the carboxylation of biotin on its carrier protein (BCCP) and then the CO(2) group is transferred by the transcarboxylase to acetyl-CoA to form malonyl-CoA.
  Evidence for the pathway: by sequence model
